Wnt3a (MGI:MGI:98956)
GO-CAM causal activity model. Organism: Mus musculus.

Annotated activities:
- Wnt3a has frizzled binding; input Fzd2 [PMID 19910923]
- Wnt3a has frizzled binding; input Fzd6 [PMID 18606138]
- Wnt3a acts causally upstream of or within positive regulation of DNA-templated transcription [PMID 9356179]
- Wnt3a acts causally upstream of or within negative regulation of fat cell differentiation [PMID 17888405]
- Wnt3a acts causally upstream of or within regulation of axonogenesis [PMID 18716223]
- Wnt3a acts causally upstream of or within Wnt signaling pathway (part of forebrain neuroblast division; occurs in neuroblast (sensu Vertebrata); occurs in telencephalon) [PMID 10631167]
- Wnt3a acts causally upstream of or within heart looping [PMID 16291790]
- Wnt3a acts causally upstream of or within osteoblast differentiation [PMID 16581771]
- Wnt3a acts causally upstream of or within dorsal/ventral neural tube patterning (occurs in neural tube) [PMID 8299937]
- Wnt3a acts in canonical Wnt signaling pathway (occurs in preosteoblast) [PMID 19075000]
- Wnt3a acts in Wnt signaling pathway [PMID 16115200]
- Wnt3a acts causally upstream of or within positive regulation of B cell proliferation [PMID 10933391]
- Wnt3a acts causally upstream of or within anterior/posterior pattern specification (occurs in central nervous system) [PMID 15148409]
- Wnt3a acts causally upstream of or within axon guidance [PMID 18716223]
- Wnt3a acts causally upstream of or within positive regulation of collateral sprouting in absence of injury [PMID 18716223]
- Wnt3a acts causally upstream of or within animal organ morphogenesis [PMID 9889131]
- Wnt3a acts causally upstream of or within cardiac muscle cell fate commitment [PMID 21554246]
- Wnt3a acts causally upstream of or within negative regulation of axon extension involved in axon guidance [PMID 18716223]
- Wnt3a acts causally upstream of or within positive regulation of transcription by RNA polymerase II (input Axin2) [PMID 19699733]
- Wnt3a acts in canonical Wnt signaling pathway (occurs in dendritic cell) [PMID 23677472]
- Wnt3a acts causally upstream of or within intracellular protein localization [PMID 17606995]
- Wnt3a acts causally upstream of or within regulation of RNA biosynthetic process [PMID 22665494]
- Wnt3a acts causally upstream of or within platelet activation [PMID 19901330]
- Wnt3a acts causally upstream of or within signal transduction [PMID 9889131]
- Wnt3a acts causally upstream of or within spinal cord association neuron differentiation [PMID 11877374]
- Wnt3a acts causally upstream of or within regulation of microtubule cytoskeleton organization [PMID 18716223]
- Wnt3a acts causally upstream of or within hemopoiesis [PMID 12717450]
- Wnt3a acts causally upstream of or within somitogenesis [PMID 12636920, PMID 16291790, PMID 8299937]
- Wnt3a acts causally upstream of or within in utero embryonic development [PMID 4819561]
- Wnt3a acts causally upstream of or within mesoderm development (results in development of embryo) [PMID 8299937]
- Wnt3a acts in canonical Wnt signaling pathway (occurs in preadipocyte) [PMID 15796911, PMID 17888405]
- Wnt3a acts causally upstream of or within positive regulation of cytokine production [PMID 23677472]
- Wnt3a acts causally upstream of or within mammary gland development (results in development of surface ectoderm) [PMID 15342465]
- Wnt3a acts causally upstream of or within BMP signaling pathway [PMID 19850029]
- Wnt3a acts causally upstream of or within positive regulation of neural precursor cell proliferation [PMID 19896444]
- Wnt3a acts causally upstream of or within axis elongation involved in somitogenesis [PMID 11029008]
- Wnt3a acts causally upstream of or within positive regulation of protein tyrosine kinase activity [PMID 19920076]
- Wnt3a acts causally upstream of or within positive regulation of cell population proliferation [PMID 19690384]
- Wnt3a acts causally upstream of or within determination of left/right symmetry [PMID 16291790]
- Wnt3a acts causally upstream of or within hippocampus development (results in development of hippocampus) [PMID 10631167]
- Wnt3a acts causally upstream of or within extracellular matrix organization [PMID 17943183]
- Wnt3a acts causally upstream of or within positive regulation of transcription by RNA polymerase II [PMID 23740243]
- Wnt3a acts causally upstream of or within positive regulation of apoptotic process [PMID 17251350]
- Wnt3a acts in canonical Wnt signaling pathway (occurs in pro-B cell) [PMID 10933391]
- Wnt3a acts causally upstream of or within platelet aggregation [PMID 19901330]
- Wnt3a acts causally upstream of or within somatic stem cell division [PMID 12717450]
- Wnt3a acts in canonical Wnt signaling pathway (occurs in embryo) [PMID 19701191]
- Wnt3a acts causally upstream of or within cell-cell signaling [PMID 9889131]
- Wnt3a acts causally upstream of or within skeletal muscle cell differentiation (results in acquisition of features of skeletal muscle myoblast) [PMID 19699733]
- Wnt3a acts causally upstream of or within negative regulation of fat cell differentiation (occurs in preadipocyte) [PMID 15796911]
- Wnt3a acts in canonical Wnt signaling pathway [PMID 10409711, PMID 11029008, PMID 15143170, PMID 15579909, PMID 16115200, PMID 16543246, PMID 16602827, PMID 17462603, PMID 18555765, PMID 18606138, PMID 19497282, PMID 19699733, PMID 19896444, PMID 19910923, PMID 19961844]
- Wnt3a acts causally upstream of or within paraxial mesodermal cell fate commitment [PMID 9126297]
- Wnt3a acts causally upstream of or within positive regulation of cell-cell adhesion mediated by cadherin [PMID 10893270]
- Wnt3a acts causally upstream of or within regulation of cell differentiation [PMID 12717450]
- Wnt3a acts causally upstream of or within inner ear morphogenesis [PMID 15961523]
- Wnt3a acts causally upstream of or within canonical Wnt signaling pathway (occurs in osteoblast) [PMID 31222549]
- Wnt3a acts in canonical Wnt signaling pathway (occurs in primitive endoderm) [PMID 19920076]
- Wnt3a acts causally upstream of or within axonogenesis (occurs in neuron; occurs in dorsal root ganglion) [PMID 15454084]
- Wnt3a acts causally upstream of or within positive regulation of hepatocyte proliferation [PMID 23740243]
- Wnt3a acts causally upstream of or within post-anal tail morphogenesis [PMID 8299937]
- Wnt3a acts causally upstream of or within positive regulation of canonical Wnt signaling pathway [PMID 18155657, PMID 23740243]
- Wnt3a has protein binding; input Cthrc1 [PMID 18606138]
- Wnt3a has protein binding; input Sfrp2 [PMID 17462603]
- Wnt3a has protein binding; input Frzb [PMID 17462603]
- Wnt3a has protein binding; input Wls [PMID 33324648]
- Wnt3a has protein binding [PMID 10866835]
- Wnt3a has protein binding; input Ryk [PMID 15454084]
- Wnt3a has protein binding; input Lrp6 [PMID 18606138]
- Wnt3a has signaling receptor binding [PMID 9889131]
Other statements:
- Wnt3a (located in extracellular region) [PMID 15454084]